Damage-control phosphatase ARMT1 (gene ARMT1, UniProt Q58EM4, HMDBP13121); also called Acidic residue methyltransferase 1, Protein-glutamate O-methyltransferase, Sugar phosphate phosphatase ARMT1

Organism: Danio rerio
EC: 3.1.3.-, 2.1.1.-
Specific function: Metal-dependent phosphatase that shows phosphatase activity against several substrates, including fructose-1-phosphate and fructose-6-phosphate (By similarity). Its preference for fructose-1-phosphate, a strong glycating agent that causes DNA damage rather than a canonical yeast metabolite, suggests a damage-control function in hexose phosphate metabolism (By similarity). Has also been shown to have O-methyltransferase activity that methylates glutamate residues of target proteins to form gamma-glutamyl methyl ester residues (By similarity). Possibly methylates PCNA, suggesting it is involved in the DNA damage response (By similarity).
Domains: DUF89 (PF01937)

Gene Ontology:
Biological process: regulation of response to DNA damage stimulus; methylation
Molecular function: protein-glutamate O-methyltransferase activity; protein carboxyl O-methyltransferase activity; fructose-1-phosphatase activity; fructose 6-phosphate aldolase activity; S-adenosylmethionine-dependent methyltransferase activity; phosphatase activity; metal ion binding